Organism: Homo sapiens

Complexes listed under this subunit:
[this subunit] x2 [PDB; PDB:4ayz, PDB:3r8k, PDB:3r8j]

Subunit: HEBP2